MNXR202622: reaction in the MetaNetX namespace

Reaction: beta-D-glucosyl-(1<->1)-N-octadecanoylsphing-4-enine (MNXM55042) [side 1] = beta-D-glucosyl-(1<->1)-N-octadecanoylsphing-4-enine (MNXM55042) [side 2]
Mass and charge balanced. Transport between compartments.
Compounds:
- beta-D-glucosyl-(1<->1)-N-octadecanoylsphing-4-enine (MNXM55042; chebi:84719), C42H81NO8, charge 0, SMILES CCCCCCCCCCCCC/C=C/[C@@H](O)[C@H](CO[C@@H]1O[C@H](CO)[C@@H](O)[C@H](O)[C@H]1O)NC(=O)CCCCCCCCCCCCCCCCC

The same reaction in each source database:
- Rhea 77263: beta-D-glucosyl-(1<->1)-N-octadecanoylsphing-4-enine(in) = beta-D-glucosyl-(1<->1)-N-octadecanoylsphing-4-enine(out)
